neuropeptide Y receptor type 4
KEGG ortholog K04206
Symbol: NPY4R

[Pathways]
  Neuroactive ligand-receptor interaction (map04080)

[Functional classification]
  KEGG Orthology (KO) > Brite Hierarchies > Protein families: signaling and cellular processes > G protein-coupled receptors
  G protein-coupled receptors > Rhodopsin family > Peptide > Neuropeptide Y

[Genes in model organisms]
  Homo sapiens (human): NPY4R2, NPY4R
  Mus musculus (house mouse): Npy4r
  Rattus norvegicus (rat): Npy4r
  Danio rerio (zebrafish): npy4r

[Cross-references]
  GO: 0004983

[References]
  Bard JA et al. Cloning and functional expression of a human Y4 subtype receptor for pancreatic polypeptide, neuropeptide Y, and peptide YY. J Biol Chem 270:26762-5 (1995) PMID:7592911
